Pathway figure: Pathways (Beta-alanine metabolic pathway; monoterpenoid biosynthesis pathway; glutathione metabolic pathway) enriched by differentially expressed genes (DEGs)/differentially abundant metabolites (DAMs)
Paper: Transcriptome and metabolome analysis of the responses of salt resistance of different Helianthus annuus germplasms to melatonin. Changyan Zhao, et al. Front Plant Sci. 2025;16(NA). PMC12040833, F10
Text mining of the figure suggests these Homo sapiens genes: PEPB, LAP3, PEPD

Caption: Pathways (β-alanine metabolic pathway; monoterpenoid biosynthesis pathway; glutathione metabolic pathway) enriched by differentially expressed genes (DEGs)/differentially abundant metabolites (DAMs). Blue circles represent down-regulated DAMs, and yellow circles represent up-regulated DAMs. Green boxes represent down-regulated DEGs, and red boxes represent up-regulated DEGs
